MNXR159597: Metabolism (Formation/Degradation) of MetHisLys

Reaction: L-histidine + L-lysine + L-methionine = Methionyl-Histidyl-Lysine + 2 H2O
Mass and charge balanced.

The same reaction in each source database:
- BiGG METHISLYSr (Metabolism (Formation/Degradation) of MetHisLys): L-Histidine + L-Lysine + L-Methionine = 2 H2O H2O + Methionyl-Histidyl-Lysine
- VMH METHISLYSr: 2 Water + Methionyl-Histidyl-Lysine => L-lysine + L-methionine + L-histidine
